2-acetamido-2-deoxy-beta-uronatemannosyl-(beta1->4)-2,3-diacetamido-2,3-dideoxy-beta-D-uronateglucosyl-(1->3)-N-acetyl-alpha-D-glucosaminyl-(C55 omega-saturated dolichyl phosphate) (cpd32320) in ModelSEED biochemistry

formula C81H130N4O21P, charge -3, mass 1526.906; SMILES CC(=O)N[C@@H]1[C@@H](NC(C)=O)[C@H](O[C@H]2[C@H](O)[C@@H](CO)O[C@H](OP(=O)([O-])OCCC(C)CC/C=C(/C)CC/C=C(/C)CC/C=C(/C)CC/C=C(/C)CC/C=C(/C)CC/C=C(/C)CC/C=C(/C)CC/C=C(\C)CC/C=C(\C)CCCC(C)C)[C@@H]2NC(C)=O)O[C@H](C(=O)[O-])[C@H]1O[C@@H]1O[C@H](C(=O)[O-])[C@@H](O)[C@H](O)[C@H]1NC(C)=O; InChIKey YBSLOMKGQBVSPX-GGGIQCTQSA-K

MetaCyc CPD-17864

Formed in:
- GDP-2-acetamido-2-deoxy-beta-mannuronate + 2,3-diacetamido-2,3-dideoxy-beta-D-uronateglucosyl-(1->3)-N-acetyl-alpha-D-glucosaminyl-(C55 omega-saturated dolichyl phosphate) <=> GDP + H+ + 2-acetamido-2-deoxy-beta-uronatemannosyl-(beta1->4)-2,3-diacetamido-2,3-dideoxy-beta-D-uronateglucosyl-(1->3)-N-acetyl-alpha-D-glucosaminyl-(C55 omega-saturated dolichyl phosphate) (rxn45675)
Consumed in:
- L-Threonine + 2-acetamido-2-deoxy-beta-uronatemannosyl-(beta1->4)-2,3-diacetamido-2,3-dideoxy-beta-D-uronateglucosyl-(1->3)-N-acetyl-alpha-D-glucosaminyl-(C55 omega-saturated dolichyl phosphate) <=> H2O + 6-(L-threonyl)-2-acetamido-2-deoxy-beta-uronatemannosyl-(1->4)-2,3-diacetamido-2,3-dideoxy-beta-D-uronateglucosyl-(1->3)-N-acetyl-alpha-D-glucosaminyl-(C55 omega-saturated dolichyl phosphate) (rxn47927)